MNXR135615: reaction in the MetaNetX namespace

Reaction: (2E,6E)-farnesyl diphosphate = 15-cis-4,4'-diapophytoene
Not balanced or not checked.
Compounds:
- (2E,6E)-farnesyl diphosphate (MNXM1363833; chebi:175763), C15H25O7P2, charge -3, SMILES CC(C)=CCC/C(C)=C/CC/C(C)=C/COP(=O)([O-])OP(=O)([O-])[O-]
- 15-cis-4,4'-diapophytoene (MNXM728147; chebi:62738), C30H48, charge 0, SMILES CC(C)=CCC/C(C)=C/CC/C(C)=C/C=C\C=C(/C)CC/C=C(\C)CCC=C(C)C
EC numbers: 2.5.1.-

The same reaction in each source database:
- ModelSEED rxn07467: Farnesyldiphosphate = Dehydrosqualene
